Berberine regulates AMP-activated protein kinase signaling pathways and inhibits colon tumorigenesis in mice
Berberine regulates AMP-activated protein kinase signaling pathways and inhibits colon tumorigenesis in mice. Weidong Li, et al. Mol Carcinog. ;54(10):1096-1109. PMC4504840, F7

Berberine activated AMPK negatively regulates the mTOR signal pathway, resulting in inhibition of colon cancer proliferation and growth. Activated AMPK negatively regulates COX-2 in colon cancer. Activation of AMPK also induces phosphorylation of p53 which is a tumor suppressor. Inhibition of tumorigenesis by berberine is partially dependent on inhibition of the NF-κB signaling pathway. This NF-κB suppression results in inhibiting transcription of NF-κB targets CyclinD1 and Survivin and stimulating the cleavage of caspase-3, modulating cell proliferation and apoptosis. Interactions leading to activation of molecular targets are indicated by arrows; those that inhibited are indicated by a bar. Berberine modulation of both pathways leads to inhibition of tumor multiplicity and tumor growth.

Text mining of the figure suggests these Mus musculus genes: Acc, Ccnd1, Mtor
